Pantothenate and CoA biosynthesis in an organism that the file does not name
Subsystem of OptFlux repository model iCyc792, a genome-scale metabolic model of an organism that the file does not name. It holds 11 reactions and 10 genes.
The model file names no subsystems; reactions are grouped by the subsystem or pathway that their identifiers have in BiGG, VMH, KEGG or MetaCyc, so a group may be only a fragment of its pathway.

- CO2 + ALCTT ⇌ 2 Pyruvate + H+ in the cytosol. 2-Acetolactate pyruvate-lyase (carboxylating) (EC 2.2.1.6), encoded by PCC7424_0688 and PCC7424_4988 and PCC7424_1457.
- H2O + ACP → H+ + Phosphopantetheine + apo-ACP in the cytosol. [Acyl-carrier-protein] 4'-pantetheine-phosphohydrolase (EC 3.1.4.14), encoded by PCC7424_1921.
- H+ + ATP + Phosphopantetheine ⇌ PPi + Dephospho-CoA in the cytosol. ATP:pantetheine-4'-phosphate adenylyltransferase (EC 2.7.7.3), encoded by PCC7424_1994.
- ATP + Dephospho-CoA → ADP + CoA in the cytosol. ATP:dephospho-CoA 3'-phosphotransferase (EC 2.7.1.24), encoded by PCC7424_3172.
- ATP + PAN → ADP + 4-phosphopantothenate in the cytosol. ATP:pantothenate 4'-phosphotransferase (EC 2.7.1.33), encoded by PCC7424_4170.
- L-Cysteine + CTP + 4-phosphopantothenate → PPi + CMP + (R)-4'-Phosphopantothenoyl-L-cysteine in the cytosol. phosphopantothenate-cysteine ligase (EC 6.3.2.5), encoded by PCC7424_4823.
- H+ + (R)-4'-Phosphopantothenoyl-L-cysteine → CO2 + Phosphopantetheine in the cytosol. N-[(R)-4'-Phosphopantothenoyl]-L-cysteine carboxy-lyase (EC 4.1.1.36), encoded by PCC7424_4823.
- ATP + L-Cysteine + 4-phosphopantothenate → PPi + AMP + (R)-4'-Phosphopantothenoyl-L-cysteine in the cytosol. (R)-4'-Phosphopantothenate:L-cysteine ligase (EC 6.3.2.5), encoded by PCC7424_4823.
- 2,3-Dihydroxy-isovalerate → H2O + 3-Methyl-2-oxobutanoate in the cytosol. 2,3-Dihydroxy-3-methylbutanoate hydro-lyase (EC 4.2.1.9), encoded by PCC7424_2821.
- H2O + 5-10-Methylenetetrahydrofolate + 3-Methyl-2-oxobutanoate → Tetrahydrofolate + 2-Dehydropantoate in the cytosol. 5,10-Methylenetetrahydrofolate:3-methyl-2-oxobutanoate (EC 2.1.2.11), encoded by PCC7424_0966.
- H+ + NADPH + 2-Dehydropantoate → NADP + Pantoate in the cytosol. (R)-Pantoate:NADP+ 2-oxidoreductase (EC 1.1.1.169), no gene assigned.